MST1R (Homo sapiens): relations recorded in Comparative Toxicogenomics Database
This database curates links between chemicals and genes. Its gene-to-gene pairs are inferred by rule, often only because both genes are linked to the same chemical, so the cited papers may not show a direct effect.

MST1R has its expression controlled by PPARA [PMID 19710929]; RELA.
MST1R is affected by 2,3,7,8-tetrachlorodibenzodioxine [PMID 21296121]; O-methyleugenol [PMID 32234424]; Vanadium [PMID 19000753]; aflatoxin B1 [PMID 22100608, 25378103, 30157460]; benzo[a]pyrene [PMID 22300585, 27901495, 32234424]; benzo[e]pyrene [PMID 30157460]; bisphenol A [PMID 31601247, 32156529, 36232920]; butanal [PMID 26079696]; cobalt dichloride [PMID 19376846]; crocidolite asbestos [PMID 28056339]; curcumin [PMID 18593918]; methapyrilene [PMID 30157460]; nickel sulfate [PMID 16780908]; pentanal [PMID 26079696]; pirinixic acid [PMID 19710929]; pyrrolidine dithiocarbamate [PMID 18593918]; valproic acid [PMID 29154799].
MST1R is in a complex with RELA.